# Transfers of a phosphate group; Isomerization; Intramolecular transfer of functional group: reactions of human microbiome metabolites

Source: MiMeDB, the Microbial Metabolites Database

## Reactions (main precursor => main product)
alpha-D-ribose 5-phosphate => Ribose-1-phosphate; enzyme: Phosphopentomutase; found in 1 microbe, among them Escherichia coli; source PathBank
Ribose-1-phosphate => alpha-D-ribose 5-phosphate; enzyme: Phosphopentomutase; found in 1 microbe, among them Escherichia coli; source PathBank
Deoxyribose 1-phosphate => Deoxyribose 5-phosphate; enzyme: Phosphopentomutase; found in 1 microbe, among them Escherichia coli; source PathBank
2-deoxy-alpha-D-ribose 1-phosphate => Deoxyribose 5-phosphate; enzyme: Phosphopentomutase; found in 277 microbes, among them Thermococcus kodakarensis, Listeria welshimeri, Aeromonas hydrophila, Shewanella sp. ANA-3, Clostridium novyi, Bacillus thuringiensis, Escherichia coli, Yersinia enterocolitica, Shewanella sp. W3-18-1, Shewanella amazonensis, Psychromonas ingrahamii, Streptococcus pyogenes, Streptococcus salivarius, Shewanella baltica, Clostridium thermocellum, Shewanella loihica, Aeromonas salmonicida, Yersinia pestis, Streptococcus suis, Enterobacter sp. 638, Shewanella putrefaciens, Bradyrhizobium sp. ORS278, Vibrio cholerae, Legionella pneumophila, Thermotoga petrophila, Staphylococcus aureus, Clostridium kluyveri, Limosilactobacillus reuteri, beijerinckii, Alkaliphilus metalliredigens, Sinorhizobium medicae, Actinobacillus succinogenes, pseudotuberculosis, Anaeromyxobacter sp. Fw109-5, Cronobacter sakazakii, Vibrio campbellii, Streptococcus gordonii, Thermotoga lettingae, Bacillus pumilus, Shewanella sediminis, Serratia proteamaculans, Shewanella pealeana, Alkaliphilus oremlandii, Herpetosiphon aurantiacus, Lachnoclostridium phytofermentans, Salmonella enterica, Acholeplasma laidlawii, Bacillus weihenstephanensis, Methylobacterium extorquens, Thermoanaerobacter sp. X514, Thermoanaerobacter pseudethanolicus, Shewanella halifaxensis, Methylobacterium sp. 4-46, Streptococcus pneumoniae, Shewanella woodyi, Methylobacterium radiotolerans, Exiguobacterium sibiricum, Methylobacterium populi, Elusimicrobium minutum, Clostridium botulinum, Shigella boydii, Helicobacter pylori, tasmaniensis, Proteus mirabilis, Streptococcus equi, Anaeromyxobacter sp. K, Vibrio fischeri, Klebsiella pneumoniae, Dictyoglomus thermophilum, Rhizobium leguminosarum, Aliivibrio salmonicida, Bacillus cereus, Methylobacterium chloromethanicum, Escherichia fergusonii, Buchnera aphidicola, Listeria monocytogenes, Dictyoglomus turgidum, Desulfitobacterium hafniense, Methylobacterium nodulans, Anaeromyxobacter dehalogenans, Staphylococcus carnosus, Streptococcus uberis, Macrococcus caseolyticus, Agrobacterium tumefaciens, Agrobacterium vitis, Brevibacillus brevis, Bacillus anthracis, Rhizobium sp. NGR234, Tolumonas auensis, Eubacterium rectale, Edwardsiella ictaluri, Kosmotoga olearia, Pectobacterium carotovorum, Geobacillus stearothermophilus, Lactococcus lactis, Shigella flexneri, Bacillus subtilis; source RHEA